A compound

Properties
Formula: C23H20N2O3S
Exact mass: 404.1195
Mol weight: 404.48

The compound described above: Sulfinpyrazone
KEGG compound C07317
Also called: Sulfoxyphenylpyrazolidine

Comment
Same as: D00449

Cross-references
CAS: 57-96-5
PubChem: 9525
NIKKAJI: J1.384F
